Kinetic measurements of one enzymatic reaction
Mus musculus: meprin A (EC 3.4.24.18).
  forward direction; rate law Michaelis-Menten; pH 8.7; Km((des Asp)Angiotensin I) 0.000246 M, kcat 0.14 s^-1, kcat/Km((des Asp)Angiotensin I) 560 M^-1 s^-1, concentration(unknown compound) 1.6e-08 M
Also curated for: Mus musculus EC 3.4.24.18 meprin A (PMID 1883833).

Reaction: H2O + (des Asp)Angiotensin I <-> L-Leucine + Ile-His-Pro-Phe-His + Arg-Val-Tyr (SABIO-RK)
MetaNetX Reaction: MNXR172338